L-histidine biosynthesis in Blochmanniella pennsylvanica (strain BPEN)

Class: Amino-acid biosynthesis

Sub-pathway: L-histidine from 5-phospho-alpha-D-ribose 1-diphosphate
Step 1 of 9: ATP phosphoribosyltransferase, gene hisG (BPEN_477), UniProt Q492K4, EC 2.4.2.17
  1-(5-phospho-beta-D-ribosyl)-ATP + diphosphate = 5-phospho-alpha-D-ribose 1-diphosphate + ATP [RHEA:18473]
  Cofactors: Mg(2+)
  Regulation: Feedback inhibited by histidine.
  Location: Cytoplasm
  Function: Catalyzes the condensation of ATP and 5-phosphoribose 1-diphosphate to form N'-(5'-phosphoribosyl)-ATP (PR-ATP). Has a crucial role in the pathway because the rate of histidine biosynthesis seems to be controlled primarily by regulation of HisG enzymatic activity.
  Evidence for the pathway: by sequence model
Step 4 of 9: 1-(5-phosphoribosyl)-5-[(5-phosphoribosylamino)methylideneamino] imidazole-4-carboxamide isomerase, gene hisA (BPEN_482), UniProt Q494D7, EC 5.3.1.16
  1-(5-phospho-beta-D-ribosyl)-5-[(5-phospho-beta-D-ribosylamino)methylideneamino]imidazole-4-carboxamide = 5-[(5-phospho-1-deoxy-D-ribulos-1-ylimino)methylamino]-1-(5-phospho-beta-D-ribosyl)imidazole-4-carboxamide [RHEA:15469]
  Location: Cytoplasm
  Evidence for the pathway: by sequence model
Step 5 of 9: Imidazole glycerol phosphate synthase subunit HisF, gene hisF (BPEN_483), UniProt Q494D6, EC 4.3.2.10
  5-[(5-phospho-1-deoxy-D-ribulos-1-ylimino)methylamino]-1-(5-phospho-beta-D-ribosyl)imidazole-4-carboxamide + L-glutamine = D-erythro-1-(imidazol-4-yl)glycerol 3-phosphate + 5-amino-1-(5-phospho-beta-D-ribosyl)imidazole-4-carboxamide + L-glutamate + H(+) [RHEA:24793]
  Location: Cytoplasm
  Evidence for the pathway: by sequence model
Step 5 of 9: Imidazole glycerol phosphate synthase subunit HisH, gene hisH (BPEN_481), UniProt Q492K0, EC 4.3.2.10, 3.5.1.2
  5-[(5-phospho-1-deoxy-D-ribulos-1-ylimino)methylamino]-1-(5-phospho-beta-D-ribosyl)imidazole-4-carboxamide + L-glutamine = D-erythro-1-(imidazol-4-yl)glycerol 3-phosphate + 5-amino-1-(5-phospho-beta-D-ribosyl)imidazole-4-carboxamide + L-glutamate + H(+) [RHEA:24793]
  L-glutamine + H2O = L-glutamate + NH4(+) [RHEA:15889]
  Location: Cytoplasm
  Function: IGPS catalyzes the conversion of PRFAR and glutamine to IGP, AICAR and glutamate. The HisH subunit catalyzes the hydrolysis of glutamine to glutamate and ammonia as part of the synthesis of IGP and AICAR. The resulting ammonia molecule is channeled to the active site of HisF.
  Evidence for the pathway: by sequence model
Step 7 of 9: Histidinol-phosphate aminotransferase, gene hisC (BPEN_479), UniProt Q492K2, EC 2.6.1.9
  L-histidinol phosphate + 2-oxoglutarate = 3-(imidazol-4-yl)-2-oxopropyl phosphate + L-glutamate [RHEA:23744]
  Cofactors: pyridoxal 5'-phosphate
  Evidence for the pathway: by sequence model
Step 9 of 9: Histidinol dehydrogenase, gene hisD (BPEN_478), UniProt Q492K3, EC 1.1.1.23
  L-histidinol + 2 NAD(+) + H2O = L-histidine + 2 NADH + 3 H(+) [RHEA:20641]
  Cofactors: Zn(2+)
  Function: Catalyzes the sequential NAD-dependent oxidations of L-histidinol to L-histidinaldehyde and then to L-histidine.
  Evidence for the pathway: by sequence model
